Pathway figure: Mechanism of dynamics of the EGFR-NHERF1-NHE1 signaling axis and its role in PDAC growth and invasion.In control cells EGFR, NHERF1, and NHE1 are separate
Paper: A Novel NHE1-Centered Signaling Cassette Drives Epidermal Growth Factor Receptor–Dependent Pancreatic Tumor Metastasis and Is a Target for Combination Therapy. Rosa Angela Cardone, et al. Neoplasia. 2015 Feb;17(2):155-166. PMC4351296, F6
Automatic matches of the figure's words to Homo sapiens gene names (unchecked): EGF, EGFR, NHERF1

Caption: Mechanism of dynamics of the EGFR-NHERF1-NHE1 signaling axis and its role in PDAC growth and invasion.In control cells EGFR, NHERF1, and NHE1 are separate. Short-term EGF stimulation (0-30 min) induces a transient, trimeric, EGFR-NHERF1-NHE1 complex, which segregates into two dimeric complexes (EGFR-NHE1 and NHERF1-NHE1) after prolonged EGF-stimulation. Upon EGF stimulation, NHERF1 expression decreases via proteosomal degradation, and EGFR is internalized and trafficked to intracellular vesicles by associating with the remaining NHERF1. From endosomes, a minor part of EGFR (≈ 40%), bound to NHERF1, is rapidly recycled back to the cell surface (30 minutes of EGF stimulation) where EGFR, NHERF1, and NHE1 are recruited together in a EGFR-NHERF1-NHE1 complex, whereas the remaining endosomal EGFR (≈ 60%) is destined to lysosomal degradation at longer EGF stimulation. This process avoids new cycles of plasma membrane (PM) receptor stimulation; permits an increase in the PM abundance of NHERF1, whose cellular expression is balanced by EGFR expression levels; and, importantly, favors the segregation of the trimer complex in two subcomplexes residing in specific regions of the PM where polarized NHE1 signaling occurs: the EGFR-NHE1 subcomplex is retained in caveolae and the NHERF1-NHE1 subcomplex in a different subset of PM invaginations. In this scenario, this branch point in the EGFR signaling pathway leading to NHE1 signal diversification and specificity may account for PDAC’s partial response to erlotinib and could explain why NHE1 inhibition with cariporide is important for combination therapy with erlotinib but also an important independent therapeutic approach in PDAC. Indeed, panels (A), (B), and (C) show the hypothetical effect of treatment with erlotinib (erl), 1 μM cariporide (Car), and both inhibitors, respectively, on long-term signaling and metastatic function. The size of the signal indicates the amplitude of the “residual” signaling from the different NHE1-containing subcomplexes.
